Pathway figure: Molecular changes from acute psychostimulant exposure to persistent molecular changes in the nucleus accumbens (NAc) and dorsal striatum
Paper: Psychostimulants, L-type Calcium Channels, Kinases, and Phosphatases. Anjali M. Rajadhyaksha, et al. Neuroscientist. ;11(5):494-502. PMC2706980, F5

Caption: Schematic representation of molecular changes from acute psychostimulant exposure to persistent molecular changes in the nucleus accumbens (NAc) and dorsal striatum. A, Acute exposure to psychostimulant increases synaptic dopamine and glutamate in the nucleus accumbens and dorsal striatum. Dopamine binds postsynaptic D1 receptors and activates the cyclic AMP (cAMP) second-messenger pathway. cAMP activates protein kinase A (PKA) that phosphorylates several target molecules including NMDA and AMPA receptors and L-type Ca2+ channels (LTCCs), resulting in an increase in intracellular Ca2+ (High [Ca2+]i) and activation of Ca2+/CaM (calmodulin) kinases. PKA also phosphorylates downstream signaling molecules including dopamine and adenosine 3′, 5′- monophosphate regulated phosphoprotein 32 (DARPP-32) and CREB. Phosphorylation of DARPP-32 at Thr 34 (P-DARPP-32) converts it to a potent inhibitor of protein phosphatase 1 (PP1), a phosphatase that dephosphorylates CREB. Inhibition of PP1 and activation of PKA result in an increase in CREB phosphorylation that activates downstream acute gene expression. B, Following chronic psychostimulant exposure, under conditions of low intracellular Ca2+ (Low [Ca2+]i), L-type Ca2+ channels would activate Ca2+/CaMdependent calcineurin (PP2B), resulting in dephosphorylation of its targets that include AMPA receptors and DARPP-32. DARPP-32 in its dephosphorylated state no longer would inhibit PP1, resulting in dephosphorylation of CREB and alteration of CREB-mediated gene expression. DA = dopamine; GLU = glutamate; CRE = cyclic AMP and calcium response element; AP1 = Activator Protein 1.
